9 reactions in ModelSEED biochemistry, ordered through shared intermediates.

1. ATP + N-Acetyl-beta-D-glucosamine <=> ADP + H+ + N-Acetyl-D-glucosamine 6-phosphate
  ATP:N-acetyl-D-glucosamine 6-phosphotransferase, rxn15155; EC 2.7.1.59; dG'0 -2.5 +/- 0.6 kcal/mol (eQuilibrator)
2. H2O + N-Acetyl-D-glucosamine 6-phosphate <=> Acetate + D-Glucosamine phosphate
  N-Acetyl-D-glucosamine-6-phosphate amidohydrolase, rxn01484; EC 3.5.1.25
3. H2O + D-Glucosamine phosphate <=> NH3 + beta-D-Fructose 6-phosphate
  D-glucosamine-6-phosphate aminohydrolase (ketol isomerizing), rxn15061; EC 3.5.99.6; dG'0 1.2 +/- 0.0 kcal/mol (openTECR)
4. H2O + alpha-D-glucosamine 6-phosphate <=> NH3 + beta-D-Fructose 6-phosphate
  unnamed reaction, rxn40734; EC 3.5.99.6; dG'0 1.2 +/- 0.0 kcal/mol (openTECR)
5. H2O + beta-D-glucosaminyl-(1->4)-beta-D-glucosamine-6-phosphate <=> GLUM + D-Glucosamine phosphate
  chitobiase, rxn23060; EC 3.2.1.-
6. H2O + CPD-15993 <=> GLUM + D-Glucosamine phosphate
  chitobiase, rxn40603; EC 3.2.1.-
7. N-Acetyl-D-glucosamine 6-phosphate <=> N-Acetyl-D-glucosamine1-phosphate
  N-Acetyl-D-glucosamine 1-phosphate 1,6-phosphomutase, rxn01505; EC 5.4.2.3; dG'0 1.1 +/- 0.0 kcal/mol (openTECR)
8. Chitobiose [outside] <=> Chitobiose [inside]
  TRANS-RXN0-445.ce, rxn29180
9. N-Acetyl-D-glucosamine 6-phosphate <=> N-Acetyl-alpha-D-glucosamine 1-phosphate
  N-Acetyl-D-glucosamine 1-phosphate 1,6-phosphomutase, rxn33502; EC 5.4.2.3; dG'0 1.1 +/- 0.0 kcal/mol (openTECR)

Name of this MetaCyc pathway: chitin derivatives degradation
Classes: Chitin Degradation; Polysaccharide Degradation; Polymeric Compound Degradation; Carbohydrate Degradation; Degradation/Utilization/Assimilation
Contains: N-acetylglucosamine degradation I; N-acetylglucosamine degradation II